Caption: Induction of MCP-2/CCL8 in macrophages by mycobacteria involves activation of TLR2/PI3K/Akt and p38 signaling. Highly expressed MCP-2/CCL8 in the TB-PEs may be responsible for the homing of CD4+ T lymphocytes into the infection site by activating the highly expressed CCR5, the primary receptor used by MCP-2/CCL8.
Paper: Induction of CCL8/MCP-2 by Mycobacteria through the Activation of TLR2/PI3K/Akt Signaling Pathway. Haipeng Liu, et al. PLoS One. 2013;8(2):e56815. PMC3572057, F6
Pathway figure: Induction of CCL8/MCP-2 by Mycobacteria through the Activation of TLR2/PI3K/Akt Signaling Pathway
